III2-a-Fucosyllactotetraosylceramides (cpd27268) in ModelSEED biochemistry

formula C51H89N2O27R, charge 0; SMILES *C(=O)N[C@@H](CO[C@@H]1O[C@H](CO)[C@@H](O[C@@H]2O[C@H](CO)[C@H](O)[C@H](O[C@@H]3O[C@H](CO)[C@@H](O)[C@H](O[C@@H]4O[C@H](CO)[C@H](O)[C@H](O)[C@H]4O[C@H]4O[C@@H](C)[C@@H](O)[C@@H](O)[C@@H]4O)[C@H]3NC(C)=O)[C@H]2O)[C@H](O)[C@H]1O)[C@H](O)/C=C/CCCCCCCCCCCCC

Synonyms: a III2-alpha-fucosyllactotetraosylceramide; alpha-L-fucosyl-(1->2)-beta-D-galactosyl-(1,3)-N-acetyl-beta-D-glucosaminyl-(1,3)-beta-D- galactosyl-(1,4)-beta-D-glucosyl-(1,1)-ceramide; beta-D-galactosyl-(1,3)-N-acetyl-beta-D-glucosaminyl-(1,3)-beta-D-galactosyl-(1,4)-beta-D-glucosyl-(1,1)-ceramide; beta-D-galactosyl-1,3-N-acetyl-beta-D-glucosaminyl-1,3-beta-D-galactosyl-1,4-beta-D-glucosyl-(1<->1)-ceramide

MetaCyc III2-a-Fucosyllactotetraosylceramides

Formed in:
- GUANOSINE_DIPHOSPHATE_FUCOSE + Lactotetraosylceramides <=> GDP + H+ + III2-a-Fucosyllactotetraosylceramides (rxn19748, EC 2.4.1.69)
- Lc4Cer + GDP-beta-L-fucose <=> GDP + H+ + III2-a-Fucosyllactotetraosylceramides (rxn40931, EC 2.4.1.69)